ugdh (ZFIN:ZDB-GENE-011022-1)
GO-CAM causal activity model. Organism: Danio rerio.

Annotated activities:
- ugdh acts causally upstream of or within heart development [mutant phenotype: PMID 24462977]
- ugdh acts causally upstream of or within atrioventricular valve formation [mutant phenotype: PMID 11533493]
- ugdh acts causally upstream of or within heart valve formation [mutant phenotype: PMID 22815472]
- ugdh acts causally upstream of or within positive regulation of smoothened signaling pathway [mutant phenotype: PMID 24462977]
- ugdh acts causally upstream of or within positive regulation of canonical Wnt signaling pathway [mutant phenotype: PMID 24462977]
- ugdh acts causally upstream of or within determination of left/right symmetry [mutant phenotype: PMID 24462977]